Reaction: NADH + Benzaldehyde <-> Benzyl alcohol + NAD+ (SABIO-RK)

Candida tenuis: aldehyde reductase (EC 1.1.1.21).
  - NADH + Benzaldehyde => Benzyl alcohol + NAD+; rate law Michaelis-Menten; recombinant; pH 7, 25 °C; concentration(unknown compound) 2e-08 M, concentration(Benzaldehyde) 0.003 to 0.075 M, concentration(NADH) 0.0002 M, Km(Benzaldehyde) 0.015 ± 0.002 M, kcat/Km(Benzaldehyde) 1097 M^-1 s^-1, kcat 16.6 ± 1.2 s^-1